RHEA:33767: a 3-hydroxy-fatty acyl-CoA = a (2E)-enoyl-CoA + H2O

Participants:
- a 3-hydroxy-fatty acyl-CoA [3-hydroxy fatty acyl-CoA(4−)]: CHEBI:65102; formula C24H35N7O18P3SR, charge -4; SMILES *C(O)CC(=O)SCCNC(=O)CCNC(=O)[C@H](O)C(C)(C)COP(=O)([O-])OP(=O)([O-])OC[C@H]1O[C@@H](n2cnc3c(N)ncnc32)[C@H](O)[C@@H]1OP(=O)([O-])[O-]
- a (2E)-enoyl-CoA [2,3-trans-enoyl CoA(4−)]: CHEBI:58856; formula C24H33N7O17P3SR, charge -4; SMILES [1*]/C=C/C(=O)SCCNC(=O)CCNC(=O)[C@H](O)C(C)(C)COP(=O)([O-])OP(=O)([O-])OC[C@H]1O[C@@H](n2cnc3c(N)ncnc32)[C@H](O)[C@@H]1OP(=O)([O-])[O-]
- H2O [water]: CHEBI:15377; formula H2O, charge 0; SMILES O
Reaction SMILES (left to right): *C(O)CC(=O)SCCNC(=O)CCNC(=O)[C@H](O)C(C)(C)COP(=O)([O-])OP(=O)([O-])OC[C@H]1O[C@@H](N2C=NC3=C2N=CN=C3N)[C@H](O)[C@@H]1OP(=O)([O-])[O-]>>[1*]/C=C/C(=O)SCCNC(=O)CCNC(=O)[C@H](O)C(C)(C)COP(=O)([O-])OP(=O)([O-])OC[C@H]1O[C@@H](N2C=NC3=C2N=CN=C3N)[C@H](O)[C@@H]1OP(=O)([O-])[O-].[H]O[H]
Status: approved, chemically balanced.
Gene Ontology function: GO:0018812 3-hydroxyacyl-CoA dehydratase activity
General form of 8 reaction(s):
- a (3S)-3-hydroxyacyl-CoA = a (2E)-enoyl-CoA + H2O (RHEA:16105)
- a (3R)-3-hydroxyacyl-CoA = a (2E)-enoyl-CoA + H2O (RHEA:26526)
- 3-hydroxyoctadecanoyl-CoA = (2E)-octadecenoyl-CoA + H2O (RHEA:35347)
- 3-hydroxyisopentadecanoyl-CoA = (2E)-13-methyltetradecenoyl-CoA + H2O (RHEA:35355)
- 3-hydroxyisoheptadecanoyl-CoA = (2E)-15-methylhexadecenoyl-CoA + H2O (RHEA:35359)
- 3-hydroxybutanoyl-CoA = (2E)-butenoyl-CoA + H2O (RHEA:45584)
- (2E)-octenoyl-CoA + H2O = 3-hydroxyoctanoyl-CoA (RHEA:46348)
- (2E)-decenoyl-CoA + H2O = 3-hydroxydecanoyl-CoA (RHEA:46352)

Literature: PMID:17719544
